CLN2 (SGD:S000006177)
Organism: Saccharomyces cerevisiae S288C
Type: Gene Ontology causal activity model

Annotated activities:
- CLN2 has cyclin-dependent protein serine/threonine kinase regulator activity [direct assay: PMID 8387915]
- CLN2 acts in re-entry into mitotic cell cycle after pheromone arrest [genetic interaction: PMID 9927449]
- CLN2 acts in traversing start control point of mitotic cell cycle [mutant phenotype: PMID 2569741]
Other statements:
- CLN2 (located in cytoplasm) [direct assay: PMID 11080155]
- CLN2 (located in nucleus) [direct assay: PMID 10611233]
- CLN2 (part of cyclin-dependent protein kinase holoenzyme complex) [direct assay: PMID 2142620]